A KEGG ortholog group

Reactions catalysed
  Quinone + Succinate <=> Hydroquinone + Fumarate (R02164)

Pathways
  Citrate cycle (TCA cycle) (map00020)
  Oxidative phosphorylation (map00190)
  Butanoate metabolism (map00650)
  Carbon fixation pathways in prokaryotes (map00720)
  Metabolic pathways (map01100)
  Biosynthesis of secondary metabolites (map01110)
  Microbial metabolism in diverse environments (map01120)
  Carbon metabolism (map01200)

Modules
  Citrate cycle (TCA cycle, Krebs cycle) (M00009)
  Citrate cycle, second carbon oxidation, 2-oxoglutarate => oxaloacetate (M00011)
  Succinate dehydrogenase, prokaryotes (M00149)
  Reductive citrate cycle (Arnon-Buchanan cycle) (M00173)
  Dicarboxylate-hydroxybutyrate cycle (M00374)
  3-Hydroxypropionate bi-cycle (M00376)
  Methylcitrate cycle (M00982)

This ortholog is succinate dehydrogenase cytochrome b subunit.
KEGG ortholog K00241
Symbol: sdhC, frdC

Genes in model organisms
  Escherichia coli K-12 MG1655: sdhC
  Bacillus subtilis subsp. subtilis 168: sdhC
  Mycobacterium tuberculosis H37Rv: sdhC
  Pseudomonas aeruginosa PAO1: sdhC
  Synechocystis sp. PCC 6803: hdrB

Cross-references
  COG: COG2009

References
  Heinzen RA et al. Characterization of the succinate dehydrogenase-encoding gene cluster (sdh) from the rickettsia Coxiella burnetii. Gene 155:27-34 (1995) PMID:7698664
